MNXR161752: Phospholipid: diacylglycerol acyltransferase (14:0/16:1(9Z)/16:0)

Reaction: 1,2-Diacyl-sn-glycerol(14:0/16:1(9Z)) + Phosphatidylethanolamine(20:5(5Z,8Z,11Z,14Z,17Z)/16:0) = 1-20:5(5Z,8Z,11Z,14Z,17Z)-2-lysophosphatidylethanolamine + Triacylglycerol (14:0/16:1(9Z)/16:0)
Not balanced or not checked.
Compounds:
- 1,2-Diacyl-sn-glycerol(14:0/16:1(9Z)) (MNXM1091499; biggM:12dgr1401619Z)
- Phosphatidylethanolamine(20:5(5Z,8Z,11Z,14Z,17Z)/16:0) (MNXM1093900; biggM:pe205n3160)
- 1-20:5(5Z,8Z,11Z,14Z,17Z)-2-lysophosphatidylethanolamine (MNXM1091657; biggM:1agpe205)
- Triacylglycerol (14:0/16:1(9Z)/16:0) (MNXM1094159; biggM:tag1401619Z160)

The same reaction in each source database:
- BiGG PLDAGAT_MYRS_HDE_PALM_PE_14_c (Phospholipid: diacylglycerol acyltransferase (14:0/16:1(9Z)/16:0)): 1-20:5(5Z,8Z,11Z,14Z,17Z)-2-lysophosphatidylethanolamine + Triacylglycerol (14:0/16:1(9Z)/16:0) = 1,2-Diacyl-sn-glycerol(14:0/16:1(9Z)) + Phosphatidylethanolamine(20:5(5Z,8Z,11Z,14Z,17Z)/16:0)
